Pathway figure: Comparison of networks affected by FA or O3 exposure in females at different stages of the estrous cycle
Paper: Sex-specific microRNA expression networks in an acute mouse model of ozone-induced lung inflammation. Nathalie Fuentes, et al. Biol Sex Differ. 2018;9:18. PMC5941588, F9
Possible Homo sapiens genes, matched automatically to the figure's text: TMCC1, MITF, KIN, AVEN, CCNJ, TNFAIP2, MYC
Possible Mus musculus genes, matched automatically to the figure's text: Tmcc1, Mitf, Tme, Kin, te, Prn, Aven, Ccnj, Tnfaip2, Myc, wd

Caption: Comparison of networks affected by FA or O3 exposure in females at different stages of the estrous cycle. Diagram of biological networks associated with miRNAs whose expression was up- or downregulated in the lungs of animals exposed to FA vs. O3 in proestrus (a) or non-proestrus stages (b). Both diagrams show reported direct (solid lines) and indirect (dashed lines) interactions. Molecules that are downregulated or upregulated are represented as a node in green or red, respectively. Network analysis was performed with Ingenuity Pathway Analysis
